Digalactosyldiacylglycerol (1-(9Z)-octadecenoyl,2-(9Z)-hexadecenoyl, 18:1(9Z)/16:1(9Z)) (cpd30236) in ModelSEED biochemistry

Formed in:
- UDP-galactose + Monogalactosyldiacylglycerol (1-(9Z)-octadecenoyl,2-(9Z)-hexadecenoyl, 18:1(9Z)/16:1(9Z)) <=> UDP + H+ + Digalactosyldiacylglycerol (1-(9Z)-octadecenoyl,2-(9Z)-hexadecenoyl, 18:1(9Z)/16:1(9Z)) (rxn34915)
Consumed in:
- H2O + Digalactosyldiacylglycerol (1-(9Z)-octadecenoyl,2-(9Z)-hexadecenoyl, 18:1(9Z)/16:1(9Z)) <=> Galactose + Monogalactosyldiacylglycerol (1-(9Z)-octadecenoyl,2-(9Z)-hexadecenoyl, 18:1(9Z)/16:1(9Z)) (rxn34900)
- 4 NADPH + O2 + Oxidizedferredoxin + Digalactosyldiacylglycerol (1-(9Z)-octadecenoyl,2-(9Z)-hexadecenoyl, 18:1(9Z)/16:1(9Z)) <=> 2 H2O + 4 NADP + Reducedferredoxin + Digalactosyldiacylglycerol (1-(9Z,12Z)-octadecadienoyl,2-(9Z)-hexadecenoyl, 18:2(9Z,12Z)/16:1(9Z)) (rxn34927)